MalT-Maltotriose-ATP DNA-binding transcriptional activator (mal regulon transcriptional activator, malT, UniProt P06993)

Organism: Escherichia coli K-12
Cofactors: Maltotriose, Adenosine triphosphate

Function:
Positively regulates the transcription of the maltose regulon whose gene products are responsible for uptake and catabolism of malto-oligosaccharides. Binds and recognizes a DNA motif (called the malT box): 5'-GGA[TG]GA-3'.

Reactions it takes part in:
malT + Maltotriose + Adenosine triphosphate => MalT-Maltotriose-ATP DNA-binding transcriptional activator